MNXR191303: RXN-10698.c

Reaction: NADH + 3-Oxo-OPC8-CoA = 3-oxo-2-(cis-2'-pentenyl)-cyclopentane-1-(3R-hydroxyoctanoyl)-CoA + 3 H(+) + NAD(+)
Mass and charge balanced.
EC numbers: 1.1.1; 1.1.1.35 (3-hydroxyacyl-CoA dehydrogenase)

The same reaction in each source database:
- MetaCyc RXN-10698: 3-oxo-2-(cis-2'-pentenyl)-cyclopentane-1-(3R-hydroxyoctanoyl)-CoA + NAD+ => 3-oxo-2-(cis-2'-pentenyl)-cyclopentane-1-(3-oxooctanoyl)-CoA + NADH + H+
- ModelSEED rxn21061 (RXN-10698.c): NAD + OPC8-3-hydroxyacyl-CoA = NADH + H+ + OPC8-3-ketoacyl-CoA
- ModelSEED rxn28153 (RXN-10698.x): NAD + OPC8-3-hydroxyacyl-CoA = NADH + H+ + OPC8-3-ketoacyl-CoA
